Pathway figure: Boolean model of growth signaling, cell cycle and apoptosis predicts the molecular mechanism of aberrant cell cycle progression driven by hyperactive PI3K
Paper: Boolean model of growth signaling, cell cycle and apoptosis predicts the molecular mechanism of aberrant cell cycle progression driven by hyperactive PI3K. Herbert Sizek, et al. PLoS Comput Biol. 2019 Mar;15(3):e1006402. PMC6436762, F9
Automatic matches of the figure's words to Homo sapiens gene names (unchecked): PLK1, ECT2, PDK1, AKT1, FOXM1, CDK1
Automatic matches of the figure's words to Mus musculus gene names (unchecked): Plk1, Ect2, Pdk1, Akt1, Foxm1, Cdk1

Caption: (A) Degradation and re-synthesis of the PI3K subunit p110 is driven by PLCγ-dependent activation of the NEDDL4 (red links) and FoxO3 (orange link), respectively. During G2, loss of strong PI3K / AKT1 signaling is required for nuclear translocation of FoxO3 and/or FoxO1, which aids Plk1 accumulation to levels that can outlast its degradation in anaphase (modeled via the Plk1H node). During telophase this remaining pool of Plk1 localizes to the central spindle and promotes the assembly of a contractile ring by recruiting the RhoA GEF Ect2. Red nodes: key pathway linking PI3K and AKT1 dynamics to Plk1 and cytokinesis. (B) Plk1 inhibition at different points along the cell cycle leads to four distinct failure modes. Image credits: https://commons.wikimedia.org/wiki/File:Mitosis_cells_ sequence.svg.
